A compound

Properties:
Formula: C36H54O10
Exact mass: 646.3717
Mol weight: 646.81

Classification:
Lipids > ST  Sterol lipids > ST01 Sterols > ST0110 Cycloartanols and derivatives
Phytochemical compounds > Terpenoids > Triterpenoids (C30) > Protostanes
Glycosides > O-glycosides > Saponins > Triterpenoid

Name of this compound: Abrusoside A
KEGG compound C08920

Cross-references:
CAS: 124962-06-7
PubChem: 11112
ChEBI: 182963 2364
LIPIDMAPS: LMST01100009
KNApSAcK: C00003496
J-GLOBAL: J444.992D
